Pathway: peptidoglycan biosynthesis
Organism: Alteromonas naphthalenivorans

Class: Cell wall biogenesis

Member: Probable peptidoglycan glycosyltransferase FtsW, gene ftsW (ambt_02200), UniProt F5ZBR5, EC 2.4.99.28
  [GlcNAc-(1->4)-Mur2Ac(oyl-L-Ala-gamma-D-Glu-L-Lys-D-Ala-D-Ala)](n)-di-trans,octa-cis-undecaprenyl diphosphate + beta-D-GlcNAc-(1->4)-Mur2Ac(oyl-L-Ala-gamma-D-Glu-L-Lys-D-Ala-D-Ala)-di-trans,octa-cis-undecaprenyl diphosphate = [GlcNAc-(1->4)-Mur2Ac(oyl-L-Ala-gamma-D-Glu-L-Lys-D-Ala-D-Ala)](n+1)-di-trans,octa-cis-undecaprenyl diphosphate + di-trans,octa-cis-undecaprenyl diphosphate + H(+) [RHEA:23708]
  Location: Cell inner membrane; Multi-pass membrane protein
  Evidence for the pathway: by sequence model
